Automatic matches of the figure's words to Homo sapiens gene names (unchecked): TLR4, CXCR2, MYD88, RIPK1, RIPK3, MLKL, NLRP3, MPO

Caption: NET formation mechanisms in IRI. Organ ischaemia–reperfusion injury induces an inflammatory cytokine milieu that activates neutrophils and initiates NET formation. Damage-associated molecular patterns engage pattern-recognition receptors, including TLR4, RAGE, and NODs, thereby activating MyD88-dependent signalling and downstream PI3K–AKT, MAPK, NF-κB, and RIPK1/3–MLKL pathways. These signals promote NADPH oxidase activation, mitochondrial dysfunction, and excessive reactive oxygen species production. ROS accumulation, together with intracellular calcium flux, triggers NLRP3 inflammasome activation and autophagy, while PAD4-mediated histone citrullination drives chromatin decondensation. Granule proteins, including myeloperoxidase and neutrophil elastase, associate with nuclear and mitochondrial DNA, culminating in extracellular NET release. NETs subsequently amplify inflammation through the release of damage-associated signals and pro-inflammatory cytokines, ultimately contributing to organ dysfunction following ischaemia–reperfusion injury. IRI ischaemia–reperfusion, NETs neutrophil extracellular traps, DAMPs damage-associated molecular patterns, TLR4 Toll-like receptor 4, RAGE receptor for advanced glycation end-products, NODs nucleotide-binding oligomerization domain receptors, MyD88 myeloid differentiation primary response 88, PI3K phosphoinositide 3-kinase, AKT protein kinase B, MAPK mitogen-activated protein kinase, NF-κB nuclear factor kappa B, RIPK1/3 receptor-interacting protein kinase 1/3, MLKL mixed lineage kinase domain-like protein, ROS reactive oxygen species, NLRP3 NOD-like receptor family pyrin domain-containing 3, PAD4 peptidyl arginine deiminase 4, MPO myeloperoxidase, NE neutrophil elastase, mtDNA mitochondrial DNA, IL-6 interleukin-6, IL-1β interleukin-1 beta, TNF-α tumour necrosis factor-alpha
Paper: Neutrophils and neutrophil extracellular traps in ischaemia–reperfusion injury: pathophysiological roles and therapeutic potential. Yiqiong Zhang, et al. Burns Trauma. 2026;14(NA). PMC13267904, F3
Pathway figure: NET formation mechanisms in IRI
